Regulon: Rv3167c regulon
Species: Mycobacterium tuberculosis H37Rv
Database: CoryneRegNet 7
Regulator gene: TetR family transcriptional regulator

Repressed targets (1):
- Rv1895, zinc-binding alcohol dehydrogenase: site TAGCGTAATTCGCAGC, experimental (Minch et al. 2015), PMID 25581030
